MNXR121464: reaction in the MetaNetX namespace

Reaction: an L-polyhomomethionine (MNXM164536) + a reduced flavin (MNXM728238) + O2 (MNXM735438) = an L-N-hydroxypolyhomomethionine (MNXM164539) + an oxidized flavin (MNXM729100) + H2O (WATER)
Not balanced or not checked.
Compounds:
- an L-polyhomomethionine (MNXM164536; metacycM:N-homo-methionine), C5H11NO2S*, charge 0, SMILES CS[*]CC[C@H]([NH3+])C(=O)[O-]
- a reduced flavin (MNXM728238; chebi:62787), C12H11N4O2*, charge 0, SMILES [*]N1C2=CC(C)=C(C)C=C2NC2=C1NC(=O)NC2=O
- O2 (MNXM735438; chebi:15379), O2, charge 0, SMILES O=O
- an L-N-hydroxypolyhomomethionine (MNXM164539; metacycM:N-hydroxy-n-homo-methionine), C5H10NO3S*, charge -1, SMILES CS[*]CC[C@H](NO)C(=O)[O-]
- an oxidized flavin (MNXM729100; chebi:60531), C12H8N4O2*, charge -1, SMILES [*]N1C2=CC(C)=C(C)C=C2N=C2C(=O)[N-]C(=O)N=C21
- H2O (WATER; mnx:WATER), H2O, charge 0, SMILES [H]O[H]

The same reaction in each source database:
- MetaCyc RXN-18172: an L-polyhomomethionine + dioxygen + a reduced [NADPH-hemoprotein reductase] => an L-N-hydroxypolyhomomethionine + H2O + an oxidized [NADPH-hemoprotein reductase] + H+
